dihydrolipoyl dehydrogenase
Rhea reaction RHEA:33059

Enzyme classification: EC 1.8.1.4, dihydrolipoyl dehydrogenase
Equation: (R)-dihydrolipoamide + NAD(+) = (R)-lipoamide + NADH + H(+)
Left side:
- (R)-dihydrolipoamide: CHEBI:43711; formula C8H17NOS2, charge 0; SMILES NC(=O)CCCC[C@@H](S)CCS
- NAD(+) [NAD(1−)]: CHEBI:57540; formula C21H26N7O14P2, charge -1; SMILES NC(=O)c1ccc[n+]([C@@H]2O[C@H](COP(=O)([O-])OP(=O)([O-])OC[C@H]3O[C@@H](n4cnc5c(N)ncnc54)[C@H](O)[C@@H]3O)[C@@H](O)[C@H]2O)c1
Right side:
- (R)-lipoamide: CHEBI:83094; formula C8H15NOS2, charge 0; SMILES NC(=O)CCCC[C@@H]1CCSS1
- NADH [NADH(2−)]: CHEBI:57945; formula C21H27N7O14P2, charge -2; SMILES NC(=O)C1=CN([C@@H]2O[C@H](COP(=O)([O-])OP(=O)([O-])OC[C@H]3O[C@@H](n4cnc5c(N)ncnc54)[C@H](O)[C@@H]3O)[C@@H](O)[C@H]2O)C=CC1
- H(+) [hydron]: CHEBI:15378; formula H, charge 1; SMILES [H+]
Reaction SMILES (left to right): NC(=O)CCCC[C@@H](S)CCS.NC(=O)C1=CC=C[N+]([C@@H]2O[C@H](COP(=O)([O-])OP(=O)([O-])OC[C@H]3O[C@@H](N4C=NC5=C4N=CN=C5N)[C@H](O)[C@@H]3O)[C@@H](O)[C@H]2O)=C1>>NC(=O)CCCC[C@@H]1CCSS1.NC(=O)C1=CN([C@@H]2O[C@H](COP(=O)([O-])OP(=O)([O-])OC[C@H]3O[C@@H](N4C=NC5=C4N=CN=C5N)[C@H](O)[C@@H]3O)[C@@H](O)[C@H]2O)C=CC1.[H+]
Status: approved, chemically balanced.
Cross-references: KEGG R01698

Literature: PMID:13767908
